# Goserelin acetate (JAN/USP)
KEGG drug D00573
Also called: Zoladex (TN)

Properties
Formula: C59H84N18O14. (C2H4O2)x

Efficacy
Antineoplastic, Gonadotropin-releasing hormone receptor agonist

Diseases
Prostatic carcinoma
Endometriosis
Breast cancer

Targets
GNRHR

Pathways of the targets
Neuroactive ligand-receptor interaction (hsa04080)
GnRH signaling pathway (hsa04912)

Class
Hormonal agent
DG01494  Gonadotropin-releasing hormone receptor agonist

Classification
Anatomical Therapeutic Chemical (ATC) classification > L ANTINEOPLASTIC AND IMMUNOMODULATING AGENTS > L02 ENDOCRINE THERAPY > L02A HORMONES AND RELATED AGENTS > L02AE Gonadotropin releasing hormone analogues > L02AE03 Goserelin
USP drug classification > Antineoplastics > Antineoplastics, Other > Goserelin
Therapeutic category of drugs in Japan > 2  Agents affecting individual organs > 24  Hormones > 249  Miscellaneous > 2499  Others
Drug groups > Hormonal agent > DG01494  Gonadotropin-releasing hormone receptor agonist > DG00731  Goserelin
Target-based classification of drugs > G Protein-coupled receptors > Rhodopsin family > Gonadotropin-releasing hormone > GNRHR

Comment
Therapeutic category: 2499
ATC code: L02AE03
Chemical structure group: DG00731
Product (DG00731): D00573<JP/US>

Cross-references
CAS: 145781-92-6
PubChem: 7847639
ChEBI: 5523
LigandBox: D00573
NIKKAJI: J589.987G
